Zinc-finger motifs and proteins

Organism: Plasmodium falciparum 3D7
Source: Malaria Parasite Metabolic Pathways (MPMP)

Roles in the map and the genes that fill them:
- ADA2: PF3D7_1014600 (transcriptional coactivator ADA2)
- HRD1 (EC 6.3.2.19): PF3D7_1422500 (ERAD-associated E3 ubiquitin-protein ligase HRD1)
- MAT1: PF3D7_0512300 (CDK-activating kinase assembly factor mat1)
- NOT4: PF3D7_1235300 (CCR4-NOT transcription complex subunit 4, putative)
- PHD1: PF3D7_1008100 (phd finger protein phd1)
- PHD2: PF3D7_1433400 (phd finger protein phd2, putative)
- RNF1: PF3D7_0314700 (ring finger protein rnf1)
- RNF5 (EC 6.3.2.19): PF3D7_0627300 (E3 ubiquitin-protein ligase RNF5, putative)
- SET1 (EC 2.1.1.43): PF3D7_0629700 (SET domain protein, putative)
- SET10 (EC 2.1.1.43): PF3D7_1221000 (histone-lysine N-methyltransferase, H3 lysine-4 specific)
- SET2 (EC 2.1.1.43): PF3D7_1322100 (set domain-containing protein 2)
- TRZ: PF3D7_1209300 (telomere repeat-binding zinc finger protein, putative)
- YTH.1: PF3D7_1419900 (YTH domain-containing protein 1, putative, YTH1)
- ZNF2: PF3D7_1009400 (zinc finger protein, putative)

Category: Genetic Information Processing > Translation
